Automatic matches of the figure's words to Homo sapiens gene names (unchecked): ISG15, UBE2S, TRIM26, SPSB2, TRIM22, TRIM14, TRIM69

Caption: Ubiquitin in the replication complex of Flaviviridae. 3 (NS3): TRIM69 ubiquitinates virus NS3 protein in the K11-linked way, causing NS3 degradation to inhibit DENV replication. TRIM5α inhibits replication and promotes the ubiquitination of its K48-linked and proteasome degradation by binding to Flaviviruses virus protease NS2B/3. But, NS3 is modified by the K27-linked polyubiquitin to promote virus replication. 4B (NS4B): PRNF114 mediates the polyubiquitin of K27-linked NS4B, which degrades NS4B, through the proteasome pathway and then inhibits CSFV replication. 5A (NS5A): TRIM22 and SPSB2 directly target NS5A, and degrade it through ubiquitination to inhibit HCV replication. UBE2S and TRIM14 degrade NS5A protein through Lys11-linked and Lys48-linked proteasome-dependent pathways. SUMOylation improves the stability of NS5A protein by inhibiting ubiquitination, thus promoting the interaction between NS5A and NS5B protein. NS5A is the active target of ISGylation, but the roles of ISGylation remain obscure. 5B (NS5B): TRIM26-mediated K27-linked ubiquitination of NS5B at residue K51 enhances the interaction between NS5B and NS5A, thereby promoting the replication of the HCV. Fbw7 can interact with NS5B and degrade NS5B by K48-linked ubiquitination. (A) Replication complex of HCV and CSFV: PRNF114 mediates the polyubiquitin of K27-linked NS4B, which degrades NS4B through the proteasome pathway and then inhibits CSFV replication; TRIM22 and SPSB2 directly target NS5A, and degrade it through ubiquitination to inhibit HCV replication; UBE2S and TRIM14 degrade NS5A protein through Lys11-linked and Lys48-linked proteasome-dependent pathways. SUMOylation improves the stability of NS5A protein by inhibiting ubiquitination to promote the interaction between NS5A and NS5B protein; NS5A is the active target of ISGylation, however, whether the role of ISGylation is to promote or inhibit is controversial; TRIM26-mediated K27-linked ubiquitination of NS5B at residue K51 enhances the interaction between NS5B and NS5A to facilitate HCV replication; Fbw7 can interact with NS5B and degrade NS5B by K48-linked ubiquitination. Black arrows, promoting replication complexes; red arrows, inhibiting replication complexes. (B) Replication complex of Flaviviruses: TRIM69 ubiquitinates virus NS3 protein in the K11-linked way, causing NS3 degradation to inhibit DENV replication; the other studies show that NS3 is modified only by the K27-linked polyubiquitin to facilitate virus replication, and which linkages are needed to be discussed further; TRIM5α inhibits virus replication and promotes the ubiquitination of its K48-linked and proteasome degradation by binding to NS2B/3 (Flaviviruses protease); interferon stimulating gene 15 (ISG15) and sumo contribute to the stabilization of NS5 and promote virus replication.
Paper: Dual-Role Ubiquitination Regulation Shuttling the Entire Life Cycle of the Flaviviridae. Dongjie Cai, et al. Front Microbiol. 2022;13:835344. PMC9120866, F5
Pathway figure: Dual-Role Ubiquitination Regulation Shuttling the Entire Life Cycle of the Flaviviridae
